Pathway: L-histidine biosynthesis
Organism: Novosphingobium aromaticivorans (strain ATCC 700278 / DSM 12444 / CCUG 56034 / CIP 105152 / NBRC 16084 / F199)

Class: Amino-acid biosynthesis

Sub-pathway: L-histidine from 5-phospho-alpha-D-ribose 1-diphosphate
Step 1 of 9: ATP phosphoribosyltransferase, gene hisG (Saro_2919), UniProt Q2G469, EC 2.4.2.17
  1-(5-phospho-beta-D-ribosyl)-ATP + diphosphate = 5-phospho-alpha-D-ribose 1-diphosphate + ATP [RHEA:18473]
  Location: Cytoplasm
  Evidence for the pathway: by sequence model
Step 2 of 9: Phosphoribosyl-ATP pyrophosphatase, gene hisE (Saro_1011), UniProt Q2G9L7, EC 3.6.1.31
  1-(5-phospho-beta-D-ribosyl)-ATP + H2O = 1-(5-phospho-beta-D-ribosyl)-5'-AMP + diphosphate + H(+) [RHEA:22828]
  Location: Cytoplasm
  Evidence for the pathway: by sequence model
Step 4 of 9: 1-(5-phosphoribosyl)-5-[(5-phosphoribosylamino)methylideneamino] imidazole-4-carboxamide isomerase, gene hisA (Saro_1009), UniProt Q2G9L9, EC 5.3.1.16
  1-(5-phospho-beta-D-ribosyl)-5-[(5-phospho-beta-D-ribosylamino)methylideneamino]imidazole-4-carboxamide = 5-[(5-phospho-1-deoxy-D-ribulos-1-ylimino)methylamino]-1-(5-phospho-beta-D-ribosyl)imidazole-4-carboxamide [RHEA:15469]
  Location: Cytoplasm
  Evidence for the pathway: by sequence model
Step 6 of 9: Imidazoleglycerol-phosphate dehydratase, gene hisB (Saro_1006), UniProt Q2G9M2, EC 4.2.1.19
  D-erythro-1-(imidazol-4-yl)glycerol 3-phosphate = 3-(imidazol-4-yl)-2-oxopropyl phosphate + H2O [RHEA:11040]
  Location: Cytoplasm
  Evidence for the pathway: by sequence model
Step 7 of 9: Histidinol-phosphate aminotransferase, gene hisC (Saro_0695), UniProt Q2GAI1, EC 2.6.1.9
  L-histidinol phosphate + 2-oxoglutarate = 3-(imidazol-4-yl)-2-oxopropyl phosphate + L-glutamate [RHEA:23744]
  Cofactors: pyridoxal 5'-phosphate
  Evidence for the pathway: by sequence model
